Urea degradation in Jannaschia sp. (strain CCS1)

Class: Nitrogen metabolism

Sub-pathway: CO(2) and NH(3) from urea (urease route)
Step 1 of 1: Urease subunit gamma, gene ureA (Jann_1745), UniProt Q28RK0, EC 3.5.1.5
  urea + 2 H2O + H(+) = hydrogencarbonate + 2 NH4(+) [RHEA:20557]
  Location: Cytoplasm
  Evidence for the pathway: by sequence model
Step 1 of 1: Urease subunit beta, gene ureB (Jann_1747), UniProt Q28RJ8, EC 3.5.1.5
  urea + 2 H2O + H(+) = hydrogencarbonate + 2 NH4(+) [RHEA:20557]
  Location: Cytoplasm
  Evidence for the pathway: by sequence model
Step 1 of 1: Urease subunit alpha, gene ureC (Jann_1752), UniProt Q28RJ3, EC 3.5.1.5
  urea + 2 H2O + H(+) = hydrogencarbonate + 2 NH4(+) [RHEA:20557]
  Cofactors: Ni cation
  Location: Cytoplasm
  Evidence for the pathway: by sequence model
